A KEGG ortholog group

Diseases:
  Primary dystonia (H00831)

Functional classification:
  KEGG Orthology (KO) > Not Included in Pathway or Brite > Unclassified: signaling and cellular processes > Others

Name of this ortholog: transmembrane protein 151
KEGG ortholog K28463
Symbol: TMEM151

Genes in model organisms:
  Homo sapiens (human): TMEM151A, TMEM151B
  Mus musculus (house mouse): Tmem151b, Tmem151a
  Caenorhabditis elegans (nematode): ZK1067.4
  Rattus norvegicus (rat): Tmem151b, Tmem151a
  Danio rerio (zebrafish): tmem151ba, tmem151bb, tmem151a, si:dkey-13p1.4, unm_sa40862

References:
  Morinelli L et al. Unraveling the Membrane Topology of TMEM151A: A Step Towards Understanding its Cellular Role. J Mol Biol 436:168834 (2024) PMID:39454747
